Tada2b (MGI:MGI:3035274)
GO-CAM causal activity model. Organism: Mus musculus.

Annotated activities:
- Tada2b has protein binding; input Kat2a [physical interaction: PMID 19103755]
Other statements:
- Tada2b (part of SAGA complex) [direct assay: PMID 19103755]